Endocytosis of Peptidase Inhibitor SerpinE2 promotes Myocardial Fibrosis through activating ERK1/2 and Beta-catenin Signaling Pathways
Endocytosis of Peptidase Inhibitor SerpinE2 promotes Myocardial Fibrosis through activating ERK1/2 and β-catenin Signaling Pathways. Chao Li, et al. Int J Biol Sci. 2022;18(16):6008-6019. PMC9682543, F7

Schematic model describing the effect and molecular mechanism of serpinE2 regulates collagen secretion in cardiac fibrosis. SerpinE2 was endocytosed by cardiac fibroblasts through the membrane protein LRP and uPAR through lipid-raft dependent endocytosis, this process then activated the intracellular signaling ERK1/2 and β-catenin signaling pathway to promote synthesis of collagen in cardiac fibroblasts.

Possible Homo sapiens genes, matched automatically to the figure's text: PLAUR, PLAU, PRAP1, SERPINE2, SCN9A, COL6A1, COL6A2, COL6A3, COL6A5, COL6A6, COL7A1, COL8A1, COL8A2, COL9A1, COL9A2, COL9A3, COL10A1, COL11A1, COL11A2, COL12A1, COL13A1, COL14A1, COL15A1, COL16A1, COL17A1, COL18A1, COL19A1, COL20A1, COL21A1, COL22A1, COL23A1, COL24A1, COL25A1, COL26A1, COL27A1, COL28A1, COL1A1, COL1A2, COL4A1, COL4A2, COL4A3, COL4A4, COL4A5, COL4A6, COL5A1, COL5A2, COL5A3, RPSA, LRP1, PTPRA, MVP, C1D, CTNNB1, MAPK3, MAPK1, EPHB1, KCNH8
